Text mining of the figure suggests these Homo sapiens genes: APC, CD80, CD28, CTLA4

Caption: Soluble CD80 may (i) prevent PD-L1+ cells (tumor cells, lymphoid cells, or other PD-L1+ cells) from anergizing PD-1+ activated T cells; (ii) prevent PD-L1+ cells from anergizing CD80+ T cells by reverse signaling through T cell-expressed CD80; and (iii) enhance T cell activation by costimulating tumor antigen-specific T cells through CD28.
Paper: The Programmed Death-1 Immune Suppressive Pathway: Barrier to Anti-Tumor Immunity. Suzanne Ostrand-Rosenberg, et al. J Immunol. ;193(8):3835-3841. PMC4185425, F3
Pathway figure: The Programmed Death-1 Immune Suppressive Pathway: Barrier to Anti-Tumor Immunity
